SpyM50274 regulon
Streptococcus pyogenes str. Manfredo, Abasy Atlas

Targets (7):
- SpyM50040, alcohol dehydrogenase
- SpyM51261, zinc-binding protein AdcA precursor
- SpyM50263, putative uridine phosphorylase
- SpyM50220, putative ABC transporter, ATP-binding protein
- SpyM51698
- nrdR (SpyM51571), transcriptional regulator NrdR
- SpyM50750, putative lipoprotein
